Compound: alpha-Copaene
KEGG compound C09639
Also called: Copaene; (-)-alpha-Copaene

## Properties
Formula: C15H24
Exact mass: 204.1878
Mol weight: 204.35

## Reactions
trans,trans-Farnesyl diphosphate <=> alpha-Copaene + Diphosphate (R10584, EC 4.2.3.133)

## Classification
Lipids > PR  Prenol lipids > PR01 Isoprenoids > PR0103 C15 isoprenoids (sesquiterpenes) > PR010383 Copaane sesquiterpenoids
Phytochemical compounds > Terpenoids > Sesquiterpenoids (C15) > Others

## Cross-references
CAS: 3856-25-5
PubChem: 11829
ChEBI: 10221
KNApSAcK: C00003118
NIKKAJI: J9.607E
